ModelSEED model template for human. Each reaction is followed by the functional roles that bring it into a model.

H2O [inside] + ATP [inside] + L-Arabinose [outside] => ADP [inside] + Phosphate [inside] + H+ [inside] + L-Arabinose [inside] (rxn05173; conditional)
  requires: (Multiple sugar ABC transporter, substrate-binding protein AND Multiple sugar ABC transporter, membrane-spanning permease protein MsmF AND Multiple sugar ABC transporter, membrane-spanning permease protein MsmG) OR Multiple sugar ABC transporter, ATP-binding protein OR L-arabinose-binding periplasmic protein precursor AraF (TC 3.A.1.2.2) OR L-arabinose transport ATP-binding protein AraG (TC 3.A.1.2.2) OR (Alpha-arabinosides ABC transport system, permease protein AraN AND Alpha-arabinosides ABC transport system, permease protein 1 AND Alpha-arabinosides ABC transport system, permease protein 2) OR L-arabinose transport system permease protein (TC 3.A.1.2.2)
H+ [outside] + L-Arabinose [outside] <=> H+ [inside] + L-Arabinose [inside] (rxn05500; conditional)
  requires: Arabinose-proton symporter
H2O + AIR <=> 0.5 O2 + Phosphate + H+ + Glycolaldehyde + Toxopyrimidine (rxn09997; conditional)
  requires: Hydroxymethylpyrimidine phosphate synthase ThiC
AMP + Triphosphate <=> ADP + PPi (rxn10052; conditional)
  requires: Adenylate kinase (EC 2.7.4.3)
NAD + TTP <=> NADP + H+ + dTDP (rxn10060; conditional)
  requires: NAD kinase (EC 2.7.1.23)
FADH2 + Ubiquinone-8 => FAD + Ubiquinol-8 (rxn10126; conditional)
  requires: (Succinate dehydrogenase flavoprotein subunit (EC 1.3.99.1) AND Succinate dehydrogenase iron-sulfur protein (EC 1.3.99.1)) OR Succinate dehydrogenase cytochrome b-556 subunit OR Succinate dehydrogenase cytochrome b558 subunit OR Succinate dehydrogenase hydrophobic membrane anchor protein
Palmitoyl-CoA + 1-hexadecanoyl-sn-glycerol 3-phosphate => CoA + 1,2-dihexadecanoyl-sn-glycerol 3-phosphate (rxn10211; conditional)
  requires: 1-acyl-sn-glycerol-3-phosphate acyltransferase (EC 2.3.1.51)
NAD + 6-Phospho-D-gluconate <=> NADH + CO2 + D-Ribulose5-phosphate (rxn11040; conditional)
  requires: 6-phosphogluconate dehydrogenase, decarboxylating (EC 1.1.1.44)
S-Adenosyl-L-methionine + Tetrahydropteroyltri-L-glutamate => S-Adenosyl-homocysteine + H+ + 5-Methyltetrahydropteroyltri-L-glutamate (rxn11944; conditional)
  requires: 5-methyltetrahydropteroyltriglutamate--homocysteine methyltransferase (EC 2.1.1.14)
H2O + ala-L-asp-L <=> L-Alanine + L-Aspartate (rxn12633; conditional)
  requires: Methionine aminopeptidase (EC 3.4.11.18) OR Cytosol aminopeptidase PepA (EC 3.4.11.1) OR Aminopeptidase YpdF (MP-, MA-, MS-, AP-, NP- specific) OR Membrane alanine aminopeptidase N (EC 3.4.11.2) OR Aminoacyl-histidine dipeptidase (Peptidase D) (EC 3.4.13.3) OR Isoaspartyl aminopeptidase (EC 3.4.19.5) OR Peptidase B (EC 3.4.11.23) OR Asp-X dipeptidase
L-Alanine [outside] + Na+ [outside] <=> L-Alanine [inside] + Na+ [inside] (rxn05215; conditional)
  requires: sodium/alanine symporter family protein
H+ [inside] + Na+ [outside] <=> H+ [outside] + Na+ [inside] (rxn05209; conditional)
  requires: Na(+) H(+) antiporter subunit G (TC 2.A.63.1.3) OR sodium/hydrogen exchanger family protein OR (Na(+) H(+) antiporter subunit E (TC 2.A.63.1.2) AND Na(+) H(+) antiporter subunit G (TC 2.A.63.1.2) AND Na(+) H(+) antiporter subunit F (TC 2.A.63.1.2) AND Na(+) H(+) antiporter subunit D (TC 2.A.63.1.2) AND Na(+) H(+) antiporter subunit C (TC 2.A.63.1.2) AND Na(+) H(+) antiporter subunit A (TC 2.A.63.1.2) AND Na(+) H(+) antiporter subunit B (TC 2.A.63.1.2)) OR Na(+) H(+) antiporter subunit F (TC 2.A.63.1.3) OR Na(+) H(+) antiporter subunit A (TC 2.A.63.1.3) OR Na(+) H(+) antiporter subunit B (TC 2.A.63.1.3) OR NA+/H+ antiporter NapA OR Na+/H+ antiporter NhaA type OR Na(+) H(+) antiporter subunit C (TC 2.A.63.1.3) OR Na+/H+ antiporter OR (Na+/H+ antiporter NhaC AND Na+/H+ antiporter) OR Na(+) H(+) antiporter subunit D (TC 2.A.63.1.3) OR Na(+) H(+) antiporter subunit E (TC 2.A.63.1.3)
L-Glutamate [outside] + Na+ [outside] <=> L-Glutamate [inside] + Na+ [inside] (rxn05298; conditional)
  requires: Sodium/glutamate symport protein OR Proton/sodium-glutamate symport protein OR Sodium/glutamate symporter
L-Glutamate + H+ + L-3-Cyanoalanine => H2O + CO2 + gamma-Glutamyl-3-aminopropiononitrile (rxn02792; conditional)
  requires: Gamma-glutamyltranspeptidase (EC 2.3.2.2)
H2O + gly-glu-L <=> L-Glutamate + Glycine (rxn12634; conditional)
  requires: Methionine aminopeptidase (EC 3.4.11.18) OR Cytosol aminopeptidase PepA (EC 3.4.11.1) OR Aminopeptidase YpdF (MP-, MA-, MS-, AP-, NP- specific) OR Membrane alanine aminopeptidase N (EC 3.4.11.2) OR Aminoacyl-histidine dipeptidase (Peptidase D) (EC 3.4.13.3) OR Isoaspartyl aminopeptidase (EC 3.4.19.5) OR Peptidase B (EC 3.4.11.23) OR Asp-X dipeptidase
H2O + Gly-Met <=> Glycine + L-Methionine (rxn12635; conditional)
  requires: Methionine aminopeptidase (EC 3.4.11.18) OR Cytosol aminopeptidase PepA (EC 3.4.11.1) OR Aminopeptidase YpdF (MP-, MA-, MS-, AP-, NP- specific) OR Membrane alanine aminopeptidase N (EC 3.4.11.2) OR Aminoacyl-histidine dipeptidase (Peptidase D) (EC 3.4.13.3) OR Isoaspartyl aminopeptidase (EC 3.4.19.5) OR Peptidase B (EC 3.4.11.23) OR Asp-X dipeptidase
H2O + H+ + met-L-ala-L <=> L-Alanine + L-Methionine (rxn12636; conditional)
  requires: Methionine aminopeptidase (EC 3.4.11.18) OR Cytosol aminopeptidase PepA (EC 3.4.11.1) OR Aminopeptidase YpdF (MP-, MA-, MS-, AP-, NP- specific) OR Membrane alanine aminopeptidase N (EC 3.4.11.2) OR Aminoacyl-histidine dipeptidase (Peptidase D) (EC 3.4.13.3) OR Isoaspartyl aminopeptidase (EC 3.4.19.5) OR Peptidase B (EC 3.4.11.23) OR Asp-X dipeptidase
H2O + L-alanylglycine <=> Glycine + L-Alanine (rxn12641; conditional)
  requires: Methionine aminopeptidase (EC 3.4.11.18) OR Cytosol aminopeptidase PepA (EC 3.4.11.1) OR Aminopeptidase YpdF (MP-, MA-, MS-, AP-, NP- specific) OR Membrane alanine aminopeptidase N (EC 3.4.11.2) OR Aminoacyl-histidine dipeptidase (Peptidase D) (EC 3.4.13.3) OR Isoaspartyl aminopeptidase (EC 3.4.19.5) OR Peptidase B (EC 3.4.11.23) OR Asp-X dipeptidase
H2O + Ala-His <=> L-Alanine + H+ + L-Histidine (rxn12642; conditional)
  requires: Methionine aminopeptidase (EC 3.4.11.18) OR Cytosol aminopeptidase PepA (EC 3.4.11.1) OR Aminopeptidase YpdF (MP-, MA-, MS-, AP-, NP- specific) OR Membrane alanine aminopeptidase N (EC 3.4.11.2) OR Aminoacyl-histidine dipeptidase (Peptidase D) (EC 3.4.13.3) OR Isoaspartyl aminopeptidase (EC 3.4.19.5) OR Peptidase B (EC 3.4.11.23) OR Asp-X dipeptidase
H2O + gly-asp-L <=> Glycine + L-Aspartate (rxn12637; conditional)
  requires: Methionine aminopeptidase (EC 3.4.11.18) OR Cytosol aminopeptidase PepA (EC 3.4.11.1) OR Aminopeptidase YpdF (MP-, MA-, MS-, AP-, NP- specific) OR Membrane alanine aminopeptidase N (EC 3.4.11.2) OR Aminoacyl-histidine dipeptidase (Peptidase D) (EC 3.4.13.3) OR Isoaspartyl aminopeptidase (EC 3.4.19.5) OR Peptidase B (EC 3.4.11.23) OR Asp-X dipeptidase
L-Aspartate [outside] + H+ [outside] <=> L-Aspartate [inside] + H+ [inside] (rxn05217; conditional)
  requires: (Proton/aspartate symport protein AND Anaerobic C4-dicarboxylate transporter DcuB) OR Glutamate-aspartate carrier protein
H2O + gly-pro-L => Glycine + L-Proline (rxn12638; conditional)
  requires: Methionine aminopeptidase (EC 3.4.11.18) OR Cytosol aminopeptidase PepA (EC 3.4.11.1) OR Aminopeptidase YpdF (MP-, MA-, MS-, AP-, NP- specific) OR Membrane alanine aminopeptidase N (EC 3.4.11.2) OR Aminoacyl-histidine dipeptidase (Peptidase D) (EC 3.4.13.3) OR Isoaspartyl aminopeptidase (EC 3.4.19.5) OR Peptidase B (EC 3.4.11.23) OR Asp-X dipeptidase
H2O + Ala-Gln <=> L-Alanine + L-Glutamine (rxn12639; conditional)
  requires: Methionine aminopeptidase (EC 3.4.11.18) OR Cytosol aminopeptidase PepA (EC 3.4.11.1) OR Aminopeptidase YpdF (MP-, MA-, MS-, AP-, NP- specific) OR Membrane alanine aminopeptidase N (EC 3.4.11.2) OR Aminoacyl-histidine dipeptidase (Peptidase D) (EC 3.4.13.3) OR Isoaspartyl aminopeptidase (EC 3.4.19.5) OR Peptidase B (EC 3.4.11.23) OR Asp-X dipeptidase
H2O + ala-L-glu-L <=> L-Glutamate + L-Alanine (rxn12640; conditional)
  requires: Methionine aminopeptidase (EC 3.4.11.18) OR Cytosol aminopeptidase PepA (EC 3.4.11.1) OR Aminopeptidase YpdF (MP-, MA-, MS-, AP-, NP- specific) OR Membrane alanine aminopeptidase N (EC 3.4.11.2) OR Aminoacyl-histidine dipeptidase (Peptidase D) (EC 3.4.13.3) OR Isoaspartyl aminopeptidase (EC 3.4.19.5) OR Peptidase B (EC 3.4.11.23) OR Asp-X dipeptidase
H2O + Ala-Leu => L-Alanine + L-Leucine (rxn12643; conditional)
  requires: Methionine aminopeptidase (EC 3.4.11.18) OR Cytosol aminopeptidase PepA (EC 3.4.11.1) OR Aminopeptidase YpdF (MP-, MA-, MS-, AP-, NP- specific) OR Membrane alanine aminopeptidase N (EC 3.4.11.2) OR Aminoacyl-histidine dipeptidase (Peptidase D) (EC 3.4.13.3) OR Isoaspartyl aminopeptidase (EC 3.4.19.5) OR Peptidase B (EC 3.4.11.23) OR Asp-X dipeptidase
H+ [outside] + L-Leucine [outside] <=> H+ [inside] + L-Leucine [inside] (rxn05243; conditional)
  requires: Branched-chain amino acid transport system carrier protein OR branched-chain amino acid transport
H2O + ala-L-Thr-L <=> L-Alanine + L-Threonine (rxn12644; conditional)
  requires: Methionine aminopeptidase (EC 3.4.11.18) OR Cytosol aminopeptidase PepA (EC 3.4.11.1) OR Aminopeptidase YpdF (MP-, MA-, MS-, AP-, NP- specific) OR Membrane alanine aminopeptidase N (EC 3.4.11.2) OR Aminoacyl-histidine dipeptidase (Peptidase D) (EC 3.4.13.3) OR Isoaspartyl aminopeptidase (EC 3.4.19.5) OR Peptidase B (EC 3.4.11.23) OR Asp-X dipeptidase
H2O + gly-asn-L <=> Glycine + L-Asparagine (rxn12645; conditional)
  requires: Methionine aminopeptidase (EC 3.4.11.18) OR Cytosol aminopeptidase PepA (EC 3.4.11.1) OR Aminopeptidase YpdF (MP-, MA-, MS-, AP-, NP- specific) OR Membrane alanine aminopeptidase N (EC 3.4.11.2) OR Aminoacyl-histidine dipeptidase (Peptidase D) (EC 3.4.13.3) OR Isoaspartyl aminopeptidase (EC 3.4.19.5) OR Peptidase B (EC 3.4.11.23) OR Asp-X dipeptidase
H+ [outside] + L-Asparagine [outside] <=> H+ [inside] + L-Asparagine [inside] (rxn05508; conditional)
  requires: Anaerobic C4-dicarboxylate transporter DcuB
H2O + Gly-Gln <=> Glycine + L-Glutamine (rxn12646; conditional)
  requires: Methionine aminopeptidase (EC 3.4.11.18) OR Cytosol aminopeptidase PepA (EC 3.4.11.1) OR Aminopeptidase YpdF (MP-, MA-, MS-, AP-, NP- specific) OR Membrane alanine aminopeptidase N (EC 3.4.11.2) OR Aminoacyl-histidine dipeptidase (Peptidase D) (EC 3.4.13.3) OR Isoaspartyl aminopeptidase (EC 3.4.19.5) OR Peptidase B (EC 3.4.11.23) OR Asp-X dipeptidase
H2O + Gly-Cys <=> Glycine + L-Cysteine (rxn12844; conditional)
  requires: Methionine aminopeptidase (EC 3.4.11.18) OR Cytosol aminopeptidase PepA (EC 3.4.11.1) OR Aminopeptidase YpdF (MP-, MA-, MS-, AP-, NP- specific) OR Membrane alanine aminopeptidase N (EC 3.4.11.2) OR Aminoacyl-histidine dipeptidase (Peptidase D) (EC 3.4.13.3) OR Isoaspartyl aminopeptidase (EC 3.4.19.5) OR Peptidase B (EC 3.4.11.23) OR Asp-X dipeptidase
Succinate + H+ + Cystathionine <=> L-Cysteine + O-Succinyl-L-homoserine (rxn01816; conditional)
  requires: Cystathionine gamma-synthase (EC 2.5.1.48)
H2O + Gly-Leu <=> Glycine + L-Leucine (rxn12845; conditional)
  requires: Methionine aminopeptidase (EC 3.4.11.18) OR Cytosol aminopeptidase PepA (EC 3.4.11.1) OR Aminopeptidase YpdF (MP-, MA-, MS-, AP-, NP- specific) OR Membrane alanine aminopeptidase N (EC 3.4.11.2) OR Aminoacyl-histidine dipeptidase (Peptidase D) (EC 3.4.13.3) OR Isoaspartyl aminopeptidase (EC 3.4.19.5) OR Peptidase B (EC 3.4.11.23) OR Asp-X dipeptidase
H2O + Gly-Phe <=> Glycine + L-Phenylalanine (rxn12846; conditional)
  requires: Methionine aminopeptidase (EC 3.4.11.18) OR Cytosol aminopeptidase PepA (EC 3.4.11.1) OR Aminopeptidase YpdF (MP-, MA-, MS-, AP-, NP- specific) OR Membrane alanine aminopeptidase N (EC 3.4.11.2) OR Aminoacyl-histidine dipeptidase (Peptidase D) (EC 3.4.13.3) OR Isoaspartyl aminopeptidase (EC 3.4.19.5) OR Peptidase B (EC 3.4.11.23) OR Asp-X dipeptidase
H2O + Gly-Tyr <=> Glycine + L-Tyrosine (rxn12847; conditional)
  requires: Methionine aminopeptidase (EC 3.4.11.18) OR Cytosol aminopeptidase PepA (EC 3.4.11.1) OR Aminopeptidase YpdF (MP-, MA-, MS-, AP-, NP- specific) OR Membrane alanine aminopeptidase N (EC 3.4.11.2) OR Aminoacyl-histidine dipeptidase (Peptidase D) (EC 3.4.13.3) OR Isoaspartyl aminopeptidase (EC 3.4.19.5) OR Peptidase B (EC 3.4.11.23) OR Asp-X dipeptidase
ATP + L-Tyrosine + L-Cysteine + 1-deoxy-D-xylulose5-phosphate => H2O + CO2 + PPi + AMP + L-Alanine + H+ + 4-Methyl-5--2-phosphoethyl-thiazole + 4-Hydroxy-benzylalcohol (rxn09310; conditional)
  requires: Thiazole biosynthesis protein ThiH AND Sulfur carrier protein adenylyltransferase ThiF AND Sulfur carrier protein ThiS AND Thiazole biosynthesis protein ThiG AND Thiamine biosynthesis protein thiI AND Cysteine desulfurase (EC 2.8.1.7)
(nothing) => Protein biosynthesis (rxn13782; conditional)
  requires: Prolyl-tRNA synthetase (EC 6.1.1.15) AND Histidyl-tRNA synthetase (EC 6.1.1.21) AND Lysyl-tRNA synthetase (class II) (EC 6.1.1.6) AND Methionyl-tRNA synthetase (EC 6.1.1.10) AND Glycyl-tRNA synthetase beta chain (EC 6.1.1.14) AND SSU ribosomal protein S18p AND Cysteinyl-tRNA synthetase (EC 6.1.1.16) AND LSU ribosomal protein L10p (P0) AND LSU ribosomal protein L2p (L8e) AND LSU ribosomal protein L27p AND LSU ribosomal protein L30p (L7e) AND LSU ribosomal protein L18p (L5e) AND SSU ribosomal protein S2p (SAe) AND SSU ribosomal protein S21p AND SSU ribosomal protein S14p (S29e) AND LSU ribosomal protein L20p AND Threonyl-tRNA synthetase (EC 6.1.1.3) AND SSU ribosomal protein S13p (S18e) AND SSU ribosomal protein S9p (S16e) AND Aspartyl-tRNA synthetase (EC 6.1.1.12) AND LSU ribosomal protein L16p (L10e) AND LSU ribosomal protein L32p AND LSU ribosomal protein L35p AND SSU ribosomal protein S19p (S15e) AND SSU ribosomal protein S10p (S20e) AND Aspartyl-tRNA(Asn) amidotransferase subunit A (EC 6.3.5.6) AND LSU ribosomal protein L13p (L13Ae) AND LSU ribosomal protein L3p (L3e) AND Valyl-tRNA synthetase (EC 6.1.1.9) AND Tyrosyl-tRNA synthetase (EC 6.1.1.1) AND Arginyl-tRNA synthetase (EC 6.1.1.19) AND LSU ribosomal protein L14p (L23e) AND Aspartyl-tRNA(Asn) amidotransferase subunit B (EC 6.3.5.6) AND LSU ribosomal protein L34p AND LSU ribosomal protein L9p AND Tryptophanyl-tRNA synthetase (EC 6.1.1.2) AND LSU ribosomal protein L23p (L23Ae) AND Aspartyl-tRNA(Asn) amidotransferase subunit C (EC 6.3.5.6) AND LSU ribosomal protein L5p (L11e) AND Isoleucyl-tRNA synthetase (EC 6.1.1.5) AND LSU ribosomal protein L15p (L27Ae) AND LSU ribosomal protein L19p AND LSU ribosomal protein L4p (L1e) AND LSU ribosomal protein L7/L12 (P1/P2) AND Leucyl-tRNA synthetase (EC 6.1.1.4) AND LSU ribosomal protein L33p AND Alanyl-tRNA synthetase (EC 6.1.1.7) AND SSU ribosomal protein S3p (S3e) AND Methionyl-tRNA formyltransferase (EC 2.1.2.9) AND SSU ribosomal protein S20p AND SSU ribosomal protein S17p (S11e) AND SSU ribosomal protein S16p AND LSU ribosomal protein L1p (L10Ae) AND LSU ribosomal protein L6p (L9e) AND tRNA(Ile)-lysidine synthetase AND Glycyl-tRNA synthetase alpha chain (EC 6.1.1.14) AND Asparaginyl-tRNA synthetase (EC 6.1.1.22) AND SSU ribosomal protein S8p (S15Ae) AND SSU ribosomal protein S6p AND LSU ribosomal protein L36p AND SSU ribosomal protein S7p (S5e) AND Phenylalanyl-tRNA synthetase beta chain (EC 6.1.1.20) AND SSU ribosomal protein S15p (S13e) AND SSU ribosomal protein S5p (S2e) AND LSU ribosomal protein L17p AND SSU ribosomal protein S4p (S9e) AND Glutamyl-tRNA synthetase (EC 6.1.1.17) AND LSU ribosomal protein L31p AND LSU ribosomal protein L28p AND SSU ribosomal protein S12p (S23e) AND Phenylalanyl-tRNA synthetase alpha chain (EC 6.1.1.20) AND SSU ribosomal protein S11p (S14e) AND LSU ribosomal protein L22p (L17e) AND Seryl-tRNA synthetase (EC 6.1.1.11) AND LSU ribosomal protein L29p (L35e) AND LSU ribosomal protein L21p AND LSU ribosomal protein L24p (L26e)
(nothing) => DNA replication (rxn13783; conditional)
  requires: DNA topoisomerase I (EC 5.99.1.2) AND Chromosomal replication initiator protein DnaA AND Replicative DNA helicase (EC 3.6.1.-) [SA14-24] AND DNA ligase (EC 6.5.1.2) AND Single-stranded DNA-binding protein AND ATP-dependent DNA ligase (EC 6.5.1.1) AND DNA polymerase III alpha subunit (EC 2.7.7.7) AND Helicase loader DnaI AND Segregation and condensation protein B AND Topoisomerase IV subunit A (EC 5.99.1.-) AND DNA gyrase subunit B (EC 5.99.1.3) AND DNA-binding protein HBsu AND DNA primase (EC 2.7.7.-) AND Helicase PriA essential for oriC/DnaA-independent DNA replication AND DNA polymerase III delta subunit (EC 2.7.7.7) AND DNA gyrase subunit A (EC 5.99.1.3) AND Segregation and condensation protein A AND ATP-dependent DNA helicase UvrD/PcrA AND DNA polymerase III beta subunit (EC 2.7.7.7) AND Chromosome partition protein smc AND DNA polymerase III delta prime subunit (EC 2.7.7.7) AND Topoisomerase IV subunit B (EC 5.99.1.-) AND DNA polymerase III subunits gamma and tau (EC 2.7.7.7)
(nothing) => RNA transcription (rxn13784; conditional)
  requires: DNA-directed RNA polymerase beta' subunit (EC 2.7.7.6) AND Ribonuclease P protein component (EC 3.1.26.5) AND Ribonuclease III (EC 3.1.26.3) AND RNA polymerase sigma factor RpoD AND Two-component sensor kinase SA14-24 AND tRNA nucleotidyltransferase (EC 2.7.7.21) (EC 2.7.7.25) AND DNA-directed RNA polymerase alpha subunit (EC 2.7.7.6) AND DNA-directed RNA polymerase beta subunit (EC 2.7.7.6) AND Transcription termination protein NusA AND tRNA (cytosine34-2'-O-)-methyltransferase (EC 2.1.1.-) AND Two-component response regulator SA14-24 AND tRNA (Guanine37-N1) -methyltransferase (EC 2.1.1.31) AND tRNA (5-methylaminomethyl-2-thiouridylate)-methyltransferase (EC 2.1.1.61)
H2O [inside] + ATP [inside] + Xylose [outside] => ADP [inside] + Phosphate [inside] + H+ [inside] + Xylose [inside] (rxn05167; conditional)
  requires: D-xylose transport ATP-binding protein XylG AND Xylose ABC transporter, periplasmic xylose-binding protein XylF AND Xylose ABC transporter, permease protein XylH
H+ [outside] + Xylose [outside] <=> H+ [inside] + Xylose [inside] (rxn05671; conditional)
  requires: Arabinose-proton symporter OR Xyloside transporter XynT OR (D-xylose proton-symporter XylT AND D-xylose proton-symporter XylE)
H2O [inside] + ATP [inside] + Ni2+ [outside] => ADP [inside] + Phosphate [inside] + H+ [inside] + Ni2+ [inside] (rxn05174; conditional)
  requires: HoxN/HupN/NixA family nickel/cobalt transporter
H+ [outside] + Guanosine [outside] <=> H+ [inside] + Guanosine [inside] (rxn05204; conditional)
  requires: Nucleoside permease nupG
H+ [outside] + Citrate [outside] <=> H+ [inside] + Citrate [inside] (rxn05211; conditional)
  requires: Citrate transporter
D-Glucose [outside] + H+ [inside] + D-Mannose [inside] <=> D-Glucose [inside] + H+ [outside] + D-Mannose [outside] (rxn05225; conditional)
  requires: Glucose/mannose:H+ symporter GlcP
D-Glucose [outside] + H+ [outside] <=> D-Glucose [inside] + H+ [inside] (rxn05573; conditional)
  requires: Glucose/mannose:H+ symporter GlcP OR Homolog of fucose/glucose/galactose permeases
H+ [outside] + L-Isoleucine [outside] <=> H+ [inside] + L-Isoleucine [inside] (rxn05244; conditional)
  requires: Branched-chain amino acid transport system carrier protein OR branched-chain amino acid transport
Phosphate [outside] + 3 Na+ [outside] <=> Phosphate [inside] + 3 Na+ [inside] (rxn05313; conditional)
  requires: Sodium-dependent phosphate transporter
H2O [inside] + ATP [inside] + Na+ [inside] => ADP [inside] + Phosphate [inside] + H+ [inside] + Na+ [outside] (rxn05622; conditional)
  requires: catalyses ATP-dependent electrogenic Na+ extrusion without mechanistically coupled H+ or K+ uptake
Ca2+ [inside] + H+ [outside] <=> Ca2+ [outside] + H+ [inside] (rxn05514; conditional)
  requires: Calcium/proton antiporter OR calcium/proton exchanger
H2O [inside] + ATP [inside] + Cd2+ [inside] => ADP [inside] + Phosphate [inside] + H+ [inside] + Cd2+ [outside] (rxn05516; conditional)
  requires: Lead, cadmium, zinc and mercury transporting ATPase (EC 3.6.3.3) (EC 3.6.3.5)
H+ [outside] + chromate [inside] <=> H+ [inside] + chromate [outside] (rxn05526; conditional)
  requires: Chromate transport protein
H+ [outside] + GABA [outside] <=> H+ [inside] + GABA [inside] (rxn05564; conditional)
  requires: gamma-aminobutyrate (GABA) permease
H+ [outside] + Galactose [outside] <=> H+ [inside] + Galactose [inside] (rxn05566; conditional)
  requires: Arabinose-proton symporter OR Homolog of fucose/glucose/galactose permeases OR Galactose-proton symport
H2O [inside] + ATP [inside] + LACT [outside] => ADP [inside] + Phosphate [inside] + H+ [inside] + LACT [inside] (rxn05598; conditional)
  requires: Predicted rhamnose oligosaccharide ABC transport system, permease component 2 AND Predicted rhamnose oligosaccharide ABC transport system, substrate-binding component AND Predicted rhamnose oligosaccharide ABC transport system, permease component
H+ [outside] + D-Mannose [outside] <=> H+ [inside] + D-Mannose [inside] (rxn05611; conditional)
  requires: Glucose/mannose:H+ symporter GlcP
H+ [outside] + L-Valine [outside] <=> H+ [inside] + L-Valine [inside] (rxn05669; conditional)
  requires: Branched-chain amino acid transport system carrier protein OR branched-chain amino acid transport
ATP + H2CO3 + Holo-[carboxylase] <=> ADP + Phosphate + H+ + Carboxybiotin-carboxyl-carrier protein (rxn06672; conditional)
  requires: Biotin-protein ligase (EC 6.3.4.15) AND Biotin carboxyl carrier protein of acetyl-CoA carboxylase AND Biotin operon repressor AND Biotin carboxylase of acetyl-CoA carboxylase (EC 6.3.4.14)
Acetyl-CoA + Carboxybiotin-carboxyl-carrier protein => Malonyl-CoA + Holo-[carboxylase] (rxn06673; conditional)
  requires: Acetyl-coenzyme A carboxyl transferase alpha chain (EC 6.4.1.2) AND Acetyl-coenzyme A carboxyl transferase beta chain (EC 6.4.1.2)
NAD + CoA + 2-Oxoglutarate <=> NADH + CO2 + Succinyl-CoA (rxn08094; conditional)
  requires: 2-oxoglutarate dehydrogenase E1 component (EC 1.2.4.2) OR Dihydrolipoamide dehydrogenase of 2-oxoglutarate dehydrogenase (EC 1.8.1.4) OR Dihydrolipoamide succinyltransferase component (E2) of 2-oxoglutarate dehydrogenase complex (EC 2.3.1.61)
L-Serine + CDP-1,2-didodecanoylglycerol => CMP + 2 H+ + phosphatidylserine didodecanoyl (rxn09205; conditional)
  requires: CDP-diacylglycerol--serine O-phosphatidyltransferase (EC 2.7.8.8)
L-Serine + CDP-1,2-ditetradecanoylglycerol => CMP + 2 H+ + phosphatidylserine ditetradecanoyl (rxn09206; conditional)
  requires: CDP-diacylglycerol--serine O-phosphatidyltransferase (EC 2.7.8.8)
L-Serine + CDP-1,2-ditetradec-7-enoylglycerol => CMP + 2 H+ + phosphatidylserine ditetradec-7-enoyl (rxn09207; conditional)
  requires: CDP-diacylglycerol--serine O-phosphatidyltransferase (EC 2.7.8.8)
L-Serine + CDP-1,2-dihexadecanoylglycerol => CMP + 2 H+ + phosphatidylserine dihexadecanoyl (rxn09208; conditional)
  requires: CDP-diacylglycerol--serine O-phosphatidyltransferase (EC 2.7.8.8)
L-Serine + CDP-1,2-dihexadec-9-enoylglycerol => CMP + 2 H+ + phosphatidylserine dihexadec-9-enoyl (rxn09209; conditional)
  requires: CDP-diacylglycerol--serine O-phosphatidyltransferase (EC 2.7.8.8)
L-Serine + CDP-1,2-dioctadecanoylglycerol => CMP + 2 H+ + phosphatidylserine dioctadecanoyl (rxn09210; conditional)
  requires: CDP-diacylglycerol--serine O-phosphatidyltransferase (EC 2.7.8.8)
L-Serine + CDP-1,2-dioctadec-11-enoylglycerol => CMP + 2 H+ + phosphatidylserine dioctadec-11-enoyl (rxn09211; conditional)
  requires: CDP-diacylglycerol--serine O-phosphatidyltransferase (EC 2.7.8.8)
2-Oxoglutarate [inside] + L-Malate [outside] <=> 2-Oxoglutarate [outside] + L-Malate [inside] (rxn09699; conditional)
  requires: 2-oxoglutarate/malate translocator-like protein
Glycerol-3-phosphate + CDP-1,2-diisoheptadecanoylglycerol <=> CMP + Diisoheptadecanoylphosphatidylglycerophosphate (rxn10259; conditional)
  requires: CDP-diacylglycerol--glycerol-3-phosphate 3-phosphatidyltransferase (EC 2.7.8.5)
Glycerol-3-phosphate + CDP-1,2-dianteisoheptadecanoylglycerol <=> CMP + Dianteisoheptadecanoylphosphatidylglycerophosphate (rxn10260; conditional)
  requires: CDP-diacylglycerol--glycerol-3-phosphate 3-phosphatidyltransferase (EC 2.7.8.5)
Glycerol-3-phosphate + CDP-1,2-diisotetradecanoylglycerol <=> CMP + Diisotetradecanoylphosphatidylglycerophosphate (rxn10261; conditional)
  requires: CDP-diacylglycerol--glycerol-3-phosphate 3-phosphatidyltransferase (EC 2.7.8.5)
Glycerol-3-phosphate + CDP-1,2-diisopentadecanoylglycerol <=> CMP + Diisopentadecanoylphosphatidylglycerophosphate (rxn10262; conditional)
  requires: CDP-diacylglycerol--glycerol-3-phosphate 3-phosphatidyltransferase (EC 2.7.8.5)
Glycerol-3-phosphate + CDP-1,2-dianteisopentadecanoylglycerol <=> CMP + Dianteisopentadecanoylphosphatidylglycerophosphate (rxn10263; conditional)
  requires: CDP-diacylglycerol--glycerol-3-phosphate 3-phosphatidyltransferase (EC 2.7.8.5)
Glycerol-3-phosphate + CDP-1,2-diisohexadecanoylglycerol <=> CMP + Diisohexadecanoylphosphatidylglycerophosphate (rxn10264; conditional)
  requires: CDP-diacylglycerol--glycerol-3-phosphate 3-phosphatidyltransferase (EC 2.7.8.5)
H2O [inside] + ATP [inside] + Pb [inside] => ADP [inside] + Phosphate [inside] + H+ [inside] + Pb [outside] (rxn10344; conditional)
  requires: Lead, cadmium, zinc and mercury transporting ATPase (EC 3.6.3.3) (EC 3.6.3.5)
H+ [outside] + Citrate-Mg [outside] <=> H+ [inside] + Citrate-Mg [inside] (rxn10855; conditional)
  requires: Magnesium citrate secondary transporter
NH3 [outside] + K+ [inside] <=> NH3 [inside] + K+ [outside] (rxn10868; conditional)
  requires: ammonium transporter family protein

The pathway above is Experimental Subsystems. (part 2 of 2)